Possible Homo sapiens genes, matched automatically to the figure's text: TBX22, CXCL10, TNFRSF4, CCL20, FGF23, CXCL5

Caption: Diagram depicting the mechanism of neuroprotective effect of siponimod/BAF312. The potential mechanism of neuroprotective effect of siponimod/BAF312 is to reverse TNFα-driven neuroinflammation by affecting genes mainly involved in apoptosis, mitochondrial oxidative phosphorylation, MAPK/NFκB signaling pathways, and cytokine–cytokine receptor interaction. Siponimod/BAF312 decreases neuronal apoptosis through relieving oxidative stress in human neuronal cells, as shown in the schematic model
Paper: Siponimod Attenuates Neuronal Cell Death Triggered by Neuroinflammation via NFκB and Mitochondrial Pathways. Mikel Gurrea-Rubio, et al. Int J Mol Sci. 2024 Mar;25(5). PMC10931690, F9
Pathway figure: Diagram depicting the mechanism of neuroprotective effect of siponimod/BAF312
